Pathway: AMP biosynthesis via salvage pathway
Organism: Neisseria meningitidis serogroup A / serotype 4A (strain DSM 15465 / Z2491)

Class: Purine metabolism

Sub-pathway: AMP from ADP
Step 1 of 1: Adenylate kinase, gene adk (NMA1032), UniProt P0A0U6, EC 2.7.4.3
  AMP + ATP = 2 ADP [RHEA:12973]
  Location: Cytoplasm
  Evidence for the pathway: by sequence model

Sub-pathway: AMP from adenine
Step 1 of 1: Adenine phosphoribosyltransferase, gene apt (NMA1920), UniProt Q9JT95, EC 2.4.2.7
  AMP + diphosphate = 5-phospho-alpha-D-ribose 1-diphosphate + adenine [RHEA:16609]
  Location: Cytoplasm
  Evidence for the pathway: by sequence model
